Pathway figure: Schisandrin A inhibits dengue viral replication via upregulating antiviral interferon responses through STAT signaling pathway
Paper: Schisandrin A inhibits dengue viral replication via upregulating antiviral interferon responses through STAT signaling pathway. Jung-Sheng Yu, et al. Sci Rep. 2017;7:45171. PMC5364541, F8
Text mining of the figure suggests these Homo sapiens genes: IRF9, OAS1, OAS2, OAS3, STAT2, STAT1

Caption: Schisandrin A enhances STAT1 and STAT2 phosphorylation and subsequently induces the antiviral interferon-stimulated gene expression for inhibition of DENV replication.
